# SLC25A24
Organism: Homo sapiens

Complexes listed under this subunit:
- SLC25A24 x3 [PDB; PDB:4zcu, PDB:4zcv]